Organism: Saccharomyces cerevisiae S288C
Assembly: Heterotetramer

Components:
- MEC1 (Serine/threonine-protein kinase MEC1, UniProt P38111), 2 copies
- LCD1 (DNA damage checkpoint protein LCD1, UniProt Q04377), 2 copies

EC: 2.7.11.1
Rhea reactions: RHEA:17989, RHEA:46608
PDB structures: 5X6O
EMDB maps: EMD-6708
Evidence: physical interaction evidence used in manual assertion (ECO:0000353); intact:EBI-20596137
References: PMID 28036033

Complex: ATR-ATRIP DNA damage-sensing kinase complex
Complex Portal accession: CPX-3621
Also called: MEC1-DDC2 complex

Master regulator of the DNA damage response controlling a signaling cascade required for the maintenance of genomic integrity. Activated by RPA complex (CPX-21)-coated single-stranded DNA at the site of DNA double-strand breaks and stalled replication forks. Appears to control the production of an adequate and balanced pool of deoxyribonucleotides and maintain replication fork stability.

Properties: The complex has a butterfly-like dimeric architecture with a two-fold rotational symmetry. Forms a dimer of heterodimers through the proline-rich doman (PRD) and FAT (IPR003152) domains of MEC1 and the coiled-coil domain of DDC2. The activation loop of MEC1 is inhibited by the PRD, suggestng an allosteric mechanism of kinase activation.

Gene Ontology: regulation of double-strand break repair (GO:2000779); nucleus (GO:0005634); protein serine/threonine kinase activity (GO:0004674); ATR-ATRIP complex (GO:0070310)